hsa-miR-2909
Organism: Homo sapiens
Identifier: MIMAT0013863

Regulation collected from pathway and interaction resources:
NFKB1 (Nuclear factor NF-kappa-B p105 subunit) induces transcription of hsa-miR-2909 [TransmiR; PMID 23562784]